EC 4.1.1.74, indolepyruvate decarboxylase (SABIO-RK enzyme)
Other names: 3-(indol-3-yl)pyruvate carboxy-lyase [(2-indol-3-yl)acetaldehyde-forming]; indol-3-yl-pyruvate carboxy-lyase; 3-(indol-3-yl)pyruvate carboxy-lyase
Class: Lyases > Carbon-carbon lyases > carboxy-lyases

Reactions measured:
- Pyruvate <-> CO2 + Acetaldehyde
- alpha-Oxo-benzeneacetic acid <-> CO2 + Benzaldehyde
- Indolepyruvate <-> CO2 + Indole-3-acetaldehyde
- 4-Bromobenzoylformate <-> CO2 + 4-Bromobenzaldehyde
- 4-Fluorobenzoylformate <-> CO2 + 4-Fluorobenzaldehyde
- 4-Methylbenzoylformic acid <-> CO2 + p-Tolualdehyde
- 4-Nitrobenzoylformate <-> CO2 + p-Nitrobenzaldehyde
- 4-Methoxybenzoylformic acid <-> CO2 + 4-Methoxybenzaldehyde
- 4-Ethylbenzoylformic acid <-> CO2 + 4-Ethylbenzaldehyde
- 4-Chloro-2-Oxobenzeneacetic acid <-> CO2 + 4-Chlorobenzaldehyde